EC 2.7.8.13, phospho-N-acetylmuramoyl-pentapeptide-transferase (SABIO-RK enzyme)
Other names: MraY transferase; UDP-MurAc(oyl-L-Ala-gamma-D-Glu-L-Lys-D-Ala-D-Ala):undecaprenyl-phosphate phospho-N-acetylmuramoyl-pentapeptide-transferase; UDP-MurNAc-L-Ala-D-gamma-Glu-L-Lys-D-Ala-D-Ala:C55-isoprenoid alcohol transferase; UDP-MurNAc-Ala-gammaDGlu-Lys-DAla-DAla:undecaprenylphosphate transferase; phospho-N-acetylmuramoyl pentapeptide translocase; phospho-MurNAc-pentapeptide transferase; phospho-NAc-muramoyl-pentapeptide translocase (UMP); phosphoacetylmuramoylpentapeptide translocase; phosphoacetylmuramoylpentapeptidetransferase
Class: Transferases > Transferring phosphorous-containing groups > Transferases for other substituted phosphate groups

Reactions measured:
- Undecaprenyl phosphate + UDP-N-acetylmuramoyl-L-alanyl-D-glutamyl-L-lysyl-D-alanyl-D-alanine <-> UMP + Undecaprenyl-diphospho-N-acetylmuramoyl-L-alanyl-D-glutamyl-L-lysyl-D-alanyl-D-alanine
- Undecaprenyl phosphate + UDPMurAc(oyl-L-Ala-D-gamma-Glu-L-Lys-D-Ala-D-Ala) <-> UMP + MurAc(oyl-L-Ala-D-gamma-Glu-L-Lys-D-Ala-D-Ala)-diphospho-undecaprenol
- Undecaprenyl phosphate + UDP-N-acetylmuramoyl-L-alanyl-D-glutamyl-6-carboxy-L-lysyl-D-alanyl-D-alanine <-> UMP + Undecaprenyl-diphospho-N-acetylmuramoyl-L-alanyl-D-glutamyl-meso-2,6-diaminopimeloyl-D-alanyl-D-alanine
- Undecaprenyl phosphate + UDP-N-acetylmuramoyl-L-alanyl-D-glutamyl-L-lysine <-> UMP + Undecaprenyl-diphospho-N-acetylmuramoyl-L-alanyl-D-glutamyl-L-lysine
- Undecaprenyl phosphate + UDP-N-acetylmuramoyl-glycyl-D-glutamyl-L-lysyl-L-alanyl-D-alanine <-> UMP + Undecaprenyl-diphospho-N-acetylmuramoyl-glycyl-D-glutamyl-L-lysyl-L-alanyl-D-alanine
- Undecaprenyl phosphate + UDP-N-acetylmuramoyl-L-alanyl-D-glutamyl-diaminopimelic-acid-D-alanyl-D-alanine <-> UMP + Undecaprenyl-diphospho-N-acetylmuramoyl-L-alanyl-D-glutamyl-diaminopimelic-acid-D-alanyl-D-alanine
- Undecaprenyl phosphate + UDP-N-acetylmuramoyl-L-alanyl-D-glutamyl-L-lysyl-glycyl-D-alanine <-> UMP + Undecaprenyl-diphospho-N-acetylmuramoyl-L-alanyl-D-glutamyl-L-lysyl-glycyl-D-alanine
- Undecaprenyl phosphate + UDP-N-acetylmuramoyl-L-alanyl-D-glutamyl-L-lysyl-D-alanyl-glycine <-> UMP + Undecaprenyl-diphospho-N-acetylmuramoyl-L-alanyl-D-glutamyl-L-lysyl-D-alanyl-glycine
- Undecaprenyl phosphate + UDP-N-acetylmuramoyl-L-alanyl-D-glutamyl-L-lysyl-D-alanine <-> UMP + Undecaprenyl-diphospho-N-acetylmuramoyl-L-alanyl-D-glutamyl-L-lysyl-D-alanine